Pathway figure: Does stress remove the HDAC brakes for the formation and persistence of long-term memory?
Paper: Does stress remove the HDAC brakes for the formation and persistence of long-term memory?. André O. White, et al. Neurobiol Learn Mem. ;0:61-67. PMC3992200, F1

Caption: HDACs and associated corepressors (the molecular brake pads) act to suppress gene expression necessary for long-term memory formation and maintenance (). However, a stress-dependent signal of sufficient strength is capable of transiently removing the brake pads to permit gene expression required for persistent long-term memory. Stressful events trigger the release of cortisol (cort) and norepinephrine (NE) that bind to their respective receptors on post-synaptic neurons. Cortisol binds to membrane-bound glucocorticoid receptors (GRs) that in association with NE-bound adrenergic receptors (α1 and ) lead to the activation of adenylate cyclase (AC) and the cAMP/PKA-signaling pathway. This ultimately results in the phosphorylation of CREB (Roozendaal et al., 2010). PKA is also capable of initiating the ERK/MAPK signaling cascade (pMEK/perk/pMSK/pElk1) to phosphorylate CREB. CREB binding protein (CBP; a HAT), once associated with phosphorylated CREB, interacts with the basal transcription machinery to acetylate histones thereby promoting transcription. Cortisol can also bind to nuclear hormone glucocorticoid receptors (GRs) that translocate to the nucleus where they can have several effects. GRs dimerize and bind to glucocorticoid-response elements (GREs) within regulatory and promoter regions. If GREs are in close proximity to the TATA box then GRs can promote the binding of transcription factor II D (TFIID) and the basal transcription machinery. During this process, the molecular ‘brake pads’ (HDACs and associated co-repressors) are released from the promoter, allowing histone acetylation. It is hypothesized that GR removes the molecular ‘brake pads’ to persistent long-term memory formation similar to the effect of HDAC inhibitors (HDACi) on class I HDACs. The combined action of these various interacting signaling cascades is to regulate transcription required for the formation and maintenance of long-term memory.
